EC 5.4.99.40: alpha-amyrin synthase

Reaction catalysed:
- (S)-2,3-epoxysqualene = alpha-amyrin
Other names: 2,3-oxidosqualene alpha-amyrin cyclase
Comments:
- A multifunctional enzyme which produces both alpha- and beta-amyrin (see EC 5.4.99.39).
Class: Isomerases (EC 5.-.-.-) > Intramolecular transferases (EC 5.4.-.-) > Transferring other groups (EC 5.4.99.-)
Rhea reactions: (S)-2,3-epoxysqualene = alpha-amyrin (RHEA:31387)

Swiss-Prot proteins (3 in 3 organisms):
- Arabidopsis thaliana (Mouse-ear cress): LUP2 (Q8RWT0)
- Pisum sativum (Garden pea) (Lathyrus oleraceus): OSCPSM (Q9LRH7)
- Solanum lycopersicum (Tomato) (Lycopersicon esculentum): TTS2 (E7DN64)
